Organism: Escherichia coli K-12

Components:
fliE (Flagellar hook-basal body complex protein FliE, UniProt P0A8T5)
flgB (Flagellar basal body rod protein FlgB, UniProt P0ABW9), 6 copies
flgC (Flagellar basal-body rod protein FlgC, UniProt P0ABX2), 6 copies
flgG (Flagellar basal-body rod protein FlgG, UniProt P0ABX5), 24 copies
flgF (Flagellar basal-body rod protein FlgF, UniProt P75938), 6 copies

Evidence: biological system reconstruction evidence based on inference from background scientific knowledge used in manual assertion (ECO:0005547)
References: PMID 29235079, PMID 31337100

Complex: Flagellar basal-body rod complex
Complex Portal accession: CPX-5887

Acts as a drive shaft to transmit torque to the hook which then allows the synchronous rotation of multiple flagellar filaments. The 7nm diameter proximal rod penetrates into the MS-ring formed by fliF (P25798). The distal rod, with a diameter of 13 nm, is surrounded by the lipoprotein L and P rings, formed by lipoprotein flgH (P0A6S0) and periplasmic protein flgI (P0A6S3), respectively. The L and P rings may protect the structure from shearing forces during rotation.

Properties: The proximal rod is composed of fliE, flgB, flgC, flgF and the distal rod protein flgG. fliE appears to connect the most proximal part of the rod, formed by flgB, to the the MS ring.

Gene Ontology: bacterial-type flagellum basal body, rod (GO:0030694); chemotaxis (GO:0006935); bacterial-type flagellum-dependent cell motility (GO:0071973); bacterial-type flagellum (GO:0009288)